Timm17b: innate immunity interactions
Curated in InnateDB. Organism: Mus musculus.

- Eed physically associates with Timm17b (physical association). coimmunoprecipitation, stem cell, embryo, PMID 24457600